Organism: Methylococcus capsulatus (strain ATCC 33009 / NCIMB 11132 / Bath)

Member: tRNA (guanine-N(7)-)-methyltransferase, gene trmB (MCA1532), UniProt Q608G0, EC 2.1.1.33
  guanosine(46) in tRNA + S-adenosyl-L-methionine = N(7)-methylguanosine(46) in tRNA + S-adenosyl-L-homocysteine [RHEA:42708]
  Evidence for the pathway: by sequence model

Pathway: N(7)-methylguanine-tRNA biosynthesis (trna modification) in Methylococcus capsulatus (strain ATCC 33009 / NCIMB 11132 / Bath).
